MNXR182534: RXN0-1683.ce.maizeexp.CPD-12601_CPD-12601

Reaction: beta-D-mannose [side 1] = beta-D-mannose [side 2]
Mass and charge balanced. Transport between compartments.
Compounds:
- beta-D-mannose (MNXM731842; chebi:28563), C6H12O6, charge 0, SMILES OC[C@H]1O[C@@H](O)[C@@H](O)[C@@H](O)[C@@H]1O

The same reaction in each source database:
- ModelSEED rxn38517 (RXN0-1683.ce.maizeexp.CPD-12601_CPD-12601): beta-D-Mannose [outside] = beta-D-Mannose [inside]
- ModelSEED rxn38737 (TRANS-RXNBWI-115506.cd.maizeexp.CPD-12601_CPD-12601): beta-D-Mannose [inside] = beta-D-Mannose [outside]
